Sirt2: innate immunity interactions
Curated in InnateDB. Organism: Mus musculus.

- Eed interacts with Sirt2 (physical association). coimmunoprecipitation, stem cell, embryo, PMID 24457600; affinity chromatography technology, PMID 24457600